POLB: pathway-derived functional interactions
Reactome functional interaction network. Organism: Homo sapiens.

POLB is acted on by [activation] PARG.
POLB is acted on by [expression control] ATF1, CREB1, SP1.
POLB is functionally linked, without direction, to [same complex, shared input] APEX1, FEN1, LIG1, LIG3, NEIL1, PARP1, PNKP, XRCC1.
POLB is functionally linked, without direction, to [same complex] USP47.
POLB is functionally linked, without direction, to [shared input] PCNA, POLD1, POLD2, POLD3, POLD4, RFC1, RFC2, RFC3, RFC4, RFC5, RPA1, RPA2, RPA3.